Equation: prostaglandin F2alpha + NADP(+) = prostaglandin E2 + NADPH + H(+)
Left side:
- prostaglandin F2alpha [prostaglandin F2α(1−)]: CHEBI:57404; formula C20H33O5, charge -1; SMILES CCCCC[C@H](O)/C=C/[C@@H]1[C@@H](C/C=C\CCCC(=O)[O-])[C@@H](O)C[C@H]1O
- NADP(+) [NADP(3−)]: CHEBI:58349; formula C21H25N7O17P3, charge -3; SMILES NC(=O)c1ccc[n+]([C@@H]2O[C@H](COP(=O)([O-])OP(=O)([O-])OC[C@H]3O[C@@H](n4cnc5c(N)ncnc54)[C@H](OP(=O)([O-])[O-])[C@@H]3O)[C@@H](O)[C@H]2O)c1
Right side:
- prostaglandin E2 [prostaglandin E2(1−)]: CHEBI:606564; formula C20H31O5, charge -1; SMILES CCCCC[C@H](O)/C=C/[C@H]1[C@H](O)CC(=O)[C@@H]1C/C=C\CCCC(=O)[O-]
- NADPH [NADPH(4−)]: CHEBI:57783; formula C21H26N7O17P3, charge -4; SMILES NC(=O)C1=CN([C@@H]2O[C@H](COP(=O)([O-])OP(=O)([O-])OC[C@H]3O[C@@H](n4cnc5c(N)ncnc54)[C@H](OP(=O)([O-])[O-])[C@@H]3O)[C@@H](O)[C@H]2O)C=CC1
- H(+) [hydron]: CHEBI:15378; formula H, charge 1; SMILES [H+]
Reaction SMILES (left to right): CCCCC[C@H](O)/C=C/[C@@H]1[C@@H](C/C=C\CCCC(=O)[O-])[C@@H](O)C[C@H]1O.NC(=O)C1=CC=C[N+]([C@@H]2O[C@H](COP(=O)([O-])OP(=O)([O-])OC[C@H]3O[C@@H](N4C=NC5=C4N=CN=C5N)[C@H](OP(=O)([O-])[O-])[C@@H]3O)[C@@H](O)[C@H]2O)=C1>>CCCCC[C@H](O)/C=C/[C@H]1[C@H](O)CC(=O)[C@@H]1C/C=C\CCCC(=O)[O-].NC(=O)C1=CN([C@@H]2O[C@H](COP(=O)([O-])OP(=O)([O-])OC[C@H]3O[C@@H](N4C=NC5=C4N=CN=C5N)[C@H](OP(=O)([O-])[O-])[C@@H]3O)[C@@H](O)[C@H]2O)C=CC1.[H+]
Status: approved, chemically balanced.
Specific form of: a secondary alcohol + NADP(+) = a ketone + NADPH + H(+) (RHEA:19257)

Enzymes curated in Swiss-Prot (9 proteins, 8 organisms):
- Homo sapiens (Human): CBR1 (P16152; physiological direction right-to-left; experimental; PMID:17344335)
- Sus scrofa (Pig): CBR1 (Q28960; physiological direction right-to-left; experimental; PMID:1597188)
- Bos taurus (Bovine): CBR1 (Q3SZD7; physiological direction right-to-left; by similarity)
- Macaca fascicularis (Crab-eating macaque) (Cynomolgus monkey): CBR1 (Q8MI29; physiological direction right-to-left; by similarity)
- Mus musculus (Mouse): Cbr1 (P48758; physiological direction right-to-left; by similarity)
- Oryctolagus cuniculus (Rabbit): CBR1 (P47844; physiological direction right-to-left; by similarity); AKR1C5 (P80508)
- Pongo abelii (Sumatran orangutan) (Pongo pygmaeus abelii): CBR1 (Q5RCU5; physiological direction right-to-left; by similarity)
- Rattus norvegicus (Rat): Cbr1 (P47727; physiological direction right-to-left; by similarity)

Literature: PMID:1597188, PMID:7132747, PMID:6586494, PMID:7005231

Enzyme classification: EC 1.1.1.189, prostaglandin-E2 9-reductase
Gene Ontology function: GO:0050221 prostaglandin E2 9-reductase activity
Cross-references: MetaCyc PROSTAGLANDIN-E2-9-REDUCTASE-RXN; Reactome R-HSA-2161651.4; KEGG R02581
Rhea entry RHEA:24508.
